Organism: Homo sapiens
Assembly: Heterotrimer

Components:
1. SCN7A (Sodium channel protein type 7 subunit alpha, UniProt Q01118), 1 copy
2. SCN4B (Sodium channel regulatory subunit beta-4, UniProt Q8IWT1), 1 copy
3. SCN3B (Sodium channel regulatory subunit beta-3, UniProt Q9NY72), 1 copy

Reactome: R-HSA-443632
PDB structures: 7TJ8, 7TJ9
EMDB maps: EMD-25919, EMD-25920
Evidence: biological system reconstruction evidence based on paralogy evidence used in manual assertion (ECO:0005546)
References: PMID 35301303, PMID 22992729, PMID 22473783

Complex: Nax cation channel complex, SCN3B-SCN4B variant
Complex Portal accession: CPX-8692
Also called: SCN6A:SCN3B:SCN4B

Ion channel that may be non-selective for monovalent cations, inhibited by extracellular calcium, and sensitive to classical NaV channel blockers, such as tetrodotoxin. May play a role as a Ca2+-modulated Na+ leak channel.

Properties: The heterotrimeric channel consists of a single pore-forming alpha subunit, a non-covalently linked beta1 or beta3 subunit, and a covalently disulfide-linked beta2 or beta4 subunit. The alpha-subunit has 24 transmembrane segments organized into four domains, each of which contains 6 segments (S1-S6).

Gene Ontology: cation channel complex (GO:0034703); regulation of membrane potential (GO:0042391); monoatomic cation channel activity (GO:0005261)